Reaction: (2S)-2-acetolactate + O2 = CO2 + diacetyl
Not balanced or not checked.

The same reaction in each source database:
- ModelSEED: O2 + ALCTT = CO2 + DTYL

Names: spontaneous reaction; rll_90

Source identifiers: ModelSEED rxn11219
MetaNetX MNXR136565
